phytochelatins biosynthesis

Source: MetaCyc pathway diagram

Identifier: PWY-6745

Processes:
1. glutathione + a phytochelatin => gly + a phytochelatin
   catalysed by: CPY [extracellular region]; glutathione gamma-glutamylcysteinyltransferase; YBR139W [storage vacuole]; glutathione γ-glutamylcysteinyltransferase 1 (needs or is activated by Cd2+); phytochelatin synthase; homophytochelatin synthase / glutathione gamma-glutamylcysteinyltransferase
